MUTL-gama (MLH1-MLH3 (HR quality check complex))
Signalling relations curated in SPIKE. Organism: Homo sapiens.
S.Y. Siehler et al. DNA Repair 8 (2009) 242-252

Complex with members: MLH1, MLH3